E74-like factor 3
KEGG ortholog K09429
Symbol: ELF3

Functional classification:
* KEGG Orthology (KO) > Brite Hierarchies > Protein families: genetic information processing > Transcription factors
* Transcription factors > Eukaryotic type > Helix-turn-helix > Tryptophan clusters Ets-type

Genes in model organisms:
* Homo sapiens (human): ELF3
* Mus musculus (house mouse): Elf3
* Rattus norvegicus (rat): Elf3
* Danio rerio (zebrafish): elf3

References:
* Oettgen P et al. Isolation and characterization of a novel epithelium-specific transcription factor, ESE-1, a member of the ets family. Mol Cell Biol 17:4419-33 (1997) PMID:9234700
